microRNA: hsa-miR-3973
Species: Homo sapiens
Database: miRTarBase
Content: experimentally tested microRNA to target interactions; genes are those of the organism named

Weak evidence from HITS-CLIP, PMID 19536157 (5):
B4GALNT3, CHCHD3, ENTHD1, RPS24, TBL3

Weak evidence from HITS-CLIP, PMID 23313552 (16):
CTNNB1 DNAJB4 EFCAB14 FOLR1 GABPB1 HIPK3 KLHL27 PI4K2B RPL37A SEMA4D SLC43A3 SUGP1 TSPAN6 VBP1 ZNF174 ZNF446

Weak evidence from HITS-CLIP, PMID 23706177 (1):
TAF1D

Weak evidence from HITS-CLIP, PMID 23824327 (24):
- TRIB1 (tribbles pseudokinase 1)
- PKP1 (plakophilin 1)
- CUBN (cubilin)
- ZNF554 (zinc finger protein 554)
- CEP68 (centrosomal protein 68)
- PIK3C2B (phosphatidylinositol-4-phosphate 3-kinase catalytic subunit type 2 beta)
- MRPL44 (mitochondrial ribosomal protein L44)
- C1orf210 (chromosome 1 open reading frame 210)
- COQ7 (coenzyme Q7, hydroxylase)
- MELK (maternal embryonic leucine zipper kinase)
- CYP20A1 (cytochrome P450 family 20 subfamily A member 1)
- QSOX2 (quiescin sulfhydryl oxidase 2)
- EMC7 (ER membrane protein complex subunit 7)
- SKI (SKI proto-oncogene)
- SPTY2D1 (SPT2 chromatin protein domain containing 1)
- PPP1R3G (protein phosphatase 1 regulatory subunit 3G)
- ELMOD2 (ELMO domain containing 2)
- TIPE1 (TNF alpha induced protein 8 like 1)
- CARHSP1 (calcium regulated heat stable protein 1)
- RANBP2 (RAN binding protein 2)
- CHRM3 (cholinergic receptor muscarinic 3)
- SMIM17 (small integral membrane protein 17)
- BNC2 (basonuclin zinc finger protein 2)
- DTX3L (deltex E3 ubiquitin ligase 3L)

Weak evidence from HITS-CLIP, PMID 24906430 (1):
FEM1A

Weak evidence from PAR-CLIP, PMID 20371350 (14):
ATF7IP, CAV1, CBX3, CCDC80, CSTF2, DMD, FXR1, GNG12, LCOR, MSANTD4, RAB8B, TBC1D13, THRAP3, TMPO

Weak evidence from PAR-CLIP, PMID 21572407 (13):
CCND1, CHERP, EIF2S1, ELAVL2, G3BP1, KLHL28, LAMC1, MARCKS, MSMO1, PABPC1, SAMD8, UBE2D2, YWHAZ

Weak evidence from PAR-CLIP, PMID 22012620 (15):
- ANP32E (acidic nuclear phosphoprotein 32 family member E)
- ATMIN (ATM interactor)
- C7orf33 (chromosome 7 open reading frame 33)
- CCN1 (cellular communication network factor 1)
- EXO5 (exonuclease 5)
- FRY (FRY microtubule binding protein)
- GALNT7 (polypeptide N-acetylgalactosaminyltransferase 7)
- H1-0 (H1.0 linker histone)
- IKZF5 (IKAROS family zinc finger 5)
- RRP8 (ribosomal RNA processing 8)
- SCML2 (Scm polycomb group protein like 2)
- SRPK1 (SRSF protein kinase 1)
- VLDLR (very low density lipoprotein receptor)
- YOD1 (YOD1 deubiquitinase)
- ZFHX3 (zinc finger homeobox 3)

Weak evidence from PAR-CLIP, PMID 22100165 (6):
RASA2, ZNF354C, MCC, RIMKLB, ZNRF2, ACP3

Weak evidence from PAR-CLIP, PMID 22291592 (4):
JRKL, MORC1, OXGR1, RGS17

Weak evidence from PAR-CLIP, PMID 23446348 (8):
- A1CF (APOBEC1 complementation factor)
- CHST6 (carbohydrate sulfotransferase 6)
- ELK4 (ETS transcription factor ELK4)
- NPM3 (nucleophosmin/nucleoplasmin 3)
- NUP54 (nucleoporin 54)
- RSBN1 (round spermatid basic protein 1)
- TRIM73 (tripartite motif containing 73)
- TRIM74 (tripartite motif containing 74)

Weak evidence from PAR-CLIP, PMID 23592263 (18):
B2M, ZBTB38, ARL10, ACTB, LPAR2, G2E3, NUFIP2, APEX1, TGOLN2, CRYZ, KLHL11, FOXQ1, CCDC77, GOLGA8A, ABHD5, NSD2, PSMA1, PPP2R5E

Weak evidence from PAR-CLIP, PMID 23708386 (1):
MUC20

Weak evidence from PAR-CLIP, PMID 24398324 (9):
SPRYD4 CDK4 INHBA PABPC3 PLEKHA1 SMAD7 PTPN4 CELSR3 USP53

Weak evidence from PAR-CLIP, PMID 26701625 (6):
APLP2, GPATCH3, PLEKHM1, PPP1R18, PTPN1, SDE2

Weak evidence from PAR-CLIP, PMID 27292025 (12):
- CDKL2 (cyclin dependent kinase like 2)
- HMGN2 (high mobility group nucleosomal binding domain 2)
- LIMK1 (LIM domain kinase 1)
- LIPA (lipase A, lysosomal acid type)
- MGAT1 (alpha-1,3-mannosyl-glycoprotein 2-beta-N-acetylglucosaminyltransferase)
- NCOA4 (nuclear receptor coactivator 4)
- POLR3F (RNA polymerase III subunit F)
- PROX1 (prospero homeobox 1)
- RBMS2 (RNA binding motif single stranded interacting protein 2)
- RDH11 (retinol dehydrogenase 11)
- SUGT1 (SGT1 assembly cochaperone of MIS12 kinetochore complex)
- ZMPSTE24 (zinc metallopeptidase STE24)
